Fras1+Frem2+Npnt
Organism: Mus musculus

Receptors in cell-cell communication lists:
- Itga8+Itgb1: listed by LIANA mouse consensus